Organism: Agathobacter rectalis (strain ATCC 33656 / DSM 3377 / JCM 17463 / KCTC 5835 / VPI 0990) (Eubacterium rectale)

Sub-pathway: O-acetyl-L-homoserine from L-homoserine
Step 1 of 1: Homoserine O-acetyltransferase, gene metAA (EUBREC_2217), UniProt C4ZCZ4, EC 2.3.1.31
  L-homoserine + acetyl-CoA = O-acetyl-L-homoserine + CoA [RHEA:13701]
  Location: Cytoplasm
  Evidence for the pathway: by sequence model

Pathway: L-methionine biosynthesis via de novo pathway (amino-acid biosynthesis) in Agathobacter rectalis (strain ATCC 33656 / DSM 3377 / JCM 17463 / KCTC 5835 / VPI 0990) (Eubacterium rectale).
